A compound

Properties
- Formula: C27H42N7O19P3S
- Exact mass: 893.1469
- Mol weight: 893.65

Reactions
- 3,4-Didehydroadipyl-CoA semialdehyde + NADP+ + H2O <=> this compound + NADPH + H+ (R09554, EC 1.2.1.77)
- this compound <=> 5-Carboxy-2-pentenoyl-CoA (R11769)

Pathways
- Benzoate degradation (map00362)
- Microbial metabolism in diverse environments (map01120)

This compound is 3,4-Didehydroadipyl-CoA.
KEGG compound C19682
Also called: cis-3,4-Dehydroadipyl-CoA

Cross-references
- PubChem: 135626150
